# compound 29b [PMID: 20809633]
Type: synthetic organic

Targets:
- mGlu5 receptor [Grm5] (allosteric modulator, negative; pKi 7.8; rat; PMID 20809633)
- mGlu5 receptor [GRM5] (allosteric modulator, negative; pIC50 7.8; human; PMID 20809633)